# CPX-1702

Organism: Saccharomyces cerevisiae S288C
Source: Gene Ontology annotations (SGD)

Targets (1):
- YTA7 (S000003502), chromatin segregase YTA7: target of cyclin-dependent protein serine/threonine kinase activity, direct assay, during or as part of positive regulation of ATP-dependent activity, PMID 34471130; target of cyclin-dependent protein serine/threonine kinase activity, direct assay, during or as part of positive regulation of nucleosome disassembly, PMID 34471130

Regulator gene: S000218091
